# hsa-miR-200b-5p

Organism: Homo sapiens
Source: DIANA-TarBase

Experimentally supported targets (51):
RCN1 SPOPL GAB2 MERTK TCIM SMC6 GNG12 SEC63 DMXL1 ANKRD49 SPG21 GLS SMAD5 SESTD1 CPSF2 IRF2BP2 RAB3GAP2 SPATA6 ADRB1 DNAJB11 ELF1 EZR CASP3 PARP1 CCND2
BIRC3 WASHC4 NUDT3 EIF4G1 CTNND1 MRPL1 ROCK2 CDC50A SON TRIM22 EID1 RNF111 GPR107 ZNF138 BOD1L1 SPIB ZNF676 RAB22A CTCF UGT8 UCHL3 IQGAP1 CHGA RNASEH2C MAP1B
DYRK1A
